A diagram showing σL-dependent transcriptional enhancers BkdR and YplP, which are associated with cold shock adaptation and the downstream-regulated genes
Sigma L Is Important for Cold Shock Adaptation of Bacillus subtilis. Frank Wiegeshoff, et al. J Bacteriol. 2006 Apr;188(8):3130-3133. PMC1446980, F2

A diagram showing σL-dependent transcriptional enhancers BkdR and YplP, which are associated with cold shock adaptation and the downstream-regulated genes. The σL/BkdR regulation pathway is responsible for the cold shock adaptation of the membrane by the degradation of isoleucine to α-keto acids for branched-chain fatty acid synthesis. σL/YplP downstream-regulated cold-relevant genes are still unknown.

Candidate Homo sapiens genes, from OCR of the figure and alias matching: PTBP2
